Wapal: innate immunity interactions
Curated in InnateDB. Organism: Mus musculus.

- Complex of 20 interactors (physical association). pull down, B cell, B-lymphoma cell line, PMID 21186367